Reaction: H+ + NADPH + O2 + Testosterone <-> H2O + NADP+ + 6beta-Hydroxytestosterone (SABIO-RK)

Canis familiaris: unspecific monooxygenase (EC 1.14.14.1). Source: In vitro cytochrome P450-mediated hepatic activities for five substrates in specific pathogen free chickens (PMID 11696084).
  O2 + H+ + NADPH + Testosterone => 6beta-Hydroxytestosterone + NADP+ + H2O; tissue liver; rate law Michaelis-Menten; pH 7.4, 37 °C; Vmax/Km(Testosterone) 5.5e-05 ± 2.833e-05 l g^-1 s^-1, Vmax 2.235e-08 ± 9.383e-09 mol s^-1 g^-1, Km(Testosterone) 0.0004427 ± 0.0001318 M, concentration(NADPH) 0.0005 M, concentration(Testosterone) 0 to 0.0004 M
Gallus gallus: unspecific monooxygenase (EC 1.14.14.1). Source: In vitro cytochrome P450-mediated hepatic activities for five substrates in specific pathogen free chickens (PMID 11696084).
  Testosterone + O2 + H+ + NADPH => NADP+ + 6beta-Hydroxytestosterone + H2O; tissue liver; rate law Michaelis-Menten; pH 7.4, 37 °C; Vmax/Km(Testosterone) 2.5e-05 ± 8.333e-06 l g^-1 s^-1, Vmax 4.168e-09 ± 1.55e-09 mol s^-1 g^-1, concentration(NADPH) 0.0005 M, Km(Testosterone) 0.0001855 ± 8.821e-05 M, concentration(Testosterone) 0 to 0.0004 M
Homo sapiens: unspecific monooxygenase (EC 1.14.14.1), CYP1B1 (Q16678). Source: Catalytic properties of polymorphic human cytochrome P450 1B1 variants (PMID 10426814).
  Testosterone + O2 + NADPH + H+ => 6beta-Hydroxytestosterone + NADP+ + H2O
  H+ + NADPH + Testosterone + O2 => NADP+ + 6beta-Hydroxytestosterone + H2O
  O2 + H+ + NADPH + Testosterone => NADP+ + H2O + 6beta-Hydroxytestosterone
  NADPH + Testosterone + H+ + O2 => 6beta-Hydroxytestosterone + NADP+ + H2O
  values for mutant CYP1B1 Ala119,Leu432, pH 7.4, 37.0 °C: Km(Testosterone) 1.7e-05 M
  values for mutant CYP1B1 Ser119,Leu432, pH 7.4, 37.0 °C: Km(Testosterone) 2.6e-05 M
  values for mutant CYP1B1 Ala119,Val432, pH 7.4, 37.0 °C: Km(Testosterone) 4.8e-05 M
  values for mutant CYP1B1 Ser119,Val432, pH 7.4, 37.0 °C: Km(Testosterone) 5.4e-05 M
Homo sapiens: cholesterol 24-hydroxylase (EC 1.14.14.25), CYP46A1 (Q9Y6A2). Source: Broad substrate specificity of human cytochrome P450 46A1 which initiates cholesterol degradation in the brain (PMID 14640697).
  Testosterone + H+ + O2 + NADPH => NADP+ + H2O + 6beta-Hydroxytestosterone; tissue brain; rate law Michaelis-Menten; recombinant; pH 7.2, 37 °C; concentration(NADPH) 0.001 M, concentration(Testosterone) 0.0001 M, kcat 0.01473 mol s^-1 mol^-1, concentration(unknown compound) 5e-07 M
Homo sapiens: quinine 3-monooxygenase (EC 1.14.14.55), CYP3A4 (P08684). Source: Cytochrome P450 3A4-catalyzed testosterone 6{beta}-hydroxylation stereochemistry, kinetic deuterium isotope effects, and rate-limiting steps (PMID 15772082).
  O2 + Testosterone + H+ + NADPH => 6beta-Hydroxytestosterone + H2O + NADP+; recombinant; pH 7.4, 37 °C; concentration(Testosterone) 4e-06 to 0.0002 M, Km(Testosterone) 2e-05 ± 1e-06 M, kcat/Km(Testosterone) 2.167e+04 ± 1667 M^-1 s^-1, kcat/Km(Testosterone) 5.667e+04 ± 6667 M^-1 s^-1, kcat 0.8833 ± 0.03333 s^-1, Km(Testosterone) 2.3e-05 ± 2e-06 M, concentration(Testosterone) 4e-06 to 0.0002 M, Km(Testosterone) 3.5e-05 ± 3e-06 M, kcat 0.4167 ± 0.01667 s^-1, concentration(Testosterone) 4e-06 to 0.0002 M, kcat/Km(Testosterone) 2.5e+04 ± 3333 M^-1 s^-1, kcat 1.3 ± 0.05 s^-1, concentration(unknown compound) 8e-09 M
  Testosterone + H+ + O2 + NADPH => H2O + 6beta-Hydroxytestosterone + NADP+; recombinant; pH 7.4, 37 °C; Km(Testosterone) 5.4e-05 ± 1e-06 M, Km(Testosterone) 6.9e-05 ± 4e-06 M, concentration(Testosterone) 4e-06 to 0.0002 M, kcat/Km(Testosterone) 2333 ± 166.7 M^-1 s^-1, kcat 0.1433 ± 0.005 s^-1, Km(Testosterone) 6.4e-05 ± 6e-06 M, kcat 0.2017 ± 0.005 s^-1, kcat/Km(Testosterone) 4833 ± 166.7 M^-1 s^-1, kcat/Km(Testosterone) 3000 ± 1000 M^-1 s^-1, concentration(Testosterone) 4e-06 to 0.0002 M, concentration(Testosterone) 4e-06 to 0.0002 M, concentration(unknown compound) 6e-08 M, kcat 0.255 ± 0.003333 s^-1
  Testosterone + NADPH + O2 + H+ => 6beta-Hydroxytestosterone + H2O + NADP+; tissue liver; pH 7.4, 37 °C; kcat/Km(Testosterone) 1167 ± 166.7 M^-1 s^-1, concentration(Testosterone) 4e-06 to 0.0002 M, kcat/Km(Testosterone) 833.3 ± 666.7 M^-1 s^-1, kcat 0.115 ± 0.003333 s^-1, kcat 0.165 ± 0.006667 s^-1, Km(Testosterone) 0.000145 ± 1e-05 M, Km(Testosterone) 0.000141 ± 1e-05 M, concentration(Testosterone) 4e-06 to 0.0002 M
  NADPH + H+ + Testosterone + O2 => H2O + NADP+ + 6beta-Hydroxytestosterone; pH 7.4, 37 °C; kcat/Km(Testosterone) 1833 ± 166.7 M^-1 s^-1, concentration(Testosterone) 4e-06 to 0.0002 M, concentration(Testosterone) 4e-06 to 0.0002 M, kcat 0.1783 ± 0.005 s^-1, Km(Testosterone) 0.0001 ± 6e-06 M, Km(Testosterone) 6.5e-05 ± 2e-06 M, kcat/Km(Testosterone) 3667 ± 166.7 M^-1 s^-1, concentration(unknown compound) 6.2e-08 M, kcat 0.2417 ± 0.005 s^-1
Homo sapiens: taurochenodeoxycholate 6alpha-hydroxylase (EC 1.14.14.57), CYP3A4 (P08684). Source: Influence of lipophilicity on the interactions of hydroxy stilbenes with cytochrome P450 3A4 (PMID 15369802).
  O2 + Testosterone + H+ + NADPH => 6beta-Hydroxytestosterone + NADP+ + H2O; inhibited by 3,4',5-Trihydroxystilbene
  Testosterone + H+ + NADPH + O2 => H2O + NADP+ + 6beta-Hydroxytestosterone; inhibited by Piceid
  Testosterone + NADPH + H+ + O2 => NADP+ + 6beta-Hydroxytestosterone + H2O; inhibited by 5,4'-Dihydroxy-3-O-methoxystilbene
  O2 + H+ + NADPH + Testosterone => 6beta-Hydroxytestosterone + H2O + NADP+; inhibited by 3,5-Dihydroxy-4'-O-methoxystilbene